The Plasmodium Plasma Membrane Resident Transporter 1 (PMRT1) Family (TC 9.B.436)
============================================================

Transporter Classification Database family. Class 9: Incompletely Characterized Transport Systems; subclass 9.B: Putative transport proteins.

The Plasmodium Plasma Membrane Resident Transporter 1 (PMRT1) Family The plasma membrane resident transporter 1 (PMRT1; PF3D7_1135300), a unique Plasmodium-specific plasma membrane transporter is essential for gametocytogenesis and functionally conserved within the genus Plasmodium (Wichers et al. 2022).